Reaction: M_PPM_mycolate___2_cyclopropanated_rings (MNXM12169) = M_Polyprenyl_mannose (MNXM3301) + mycolate (MNXM62714)
Not balanced or not checked.

The same reaction in each source database:
- ModelSEED: mycolate (2 cyclopropanated rings) + M_Polyprenyl_mannose = H+ + M_PPM_mycolate___2_cyclopropanated_rings

Names: PPM-mycolate-synthase; PPMMS1; PPM_mycolate_synthase

Source identifiers: ModelSEED rxn11359
MetaNetX MNXR136635
